1,4-anthraquinone
Homo sapiens, Comparative Toxicogenomics Database, MeSH C416442

1,4-anthraquinone analog results in increased activity of protein:
- CASP3, CASP8, CASP9 (PMID 17912452)

Effects on cell and tissue processes:
- 1,4-anthraquinone analog results in decreased cell population proliferation, in HL-60 Cells (PMID 17912452)
- 1,4-anthraquinone analog results in increased negative regulation of mitotic cell cycle, in HL-60 Cells (PMID 17912452)
- 1,4-anthraquinone analog results in increased release of cytochrome c from mitochondria, in HL-60 Cells (PMID 17912452)
